Gluconeogenesis in Mesomycoplasma hyopneumoniae (strain 232) (Mycoplasma hyopneumoniae)

Class: Carbohydrate biosynthesis

Member: Glucose-6-phosphate isomerase, gene pgi (mhp548), UniProt Q600A8, EC 5.3.1.9
  alpha-D-glucose 6-phosphate = beta-D-fructose 6-phosphate [RHEA:11816]
  Location: Cytoplasm
  Evidence for the pathway: by sequence model
Member: Triosephosphate isomerase, gene tpiA (mhp277), UniProt P0C0J6, EC 5.3.1.1
  D-glyceraldehyde 3-phosphate = dihydroxyacetone phosphate [RHEA:18585]
  Location: Cytoplasm
  Evidence for the pathway: by sequence model
